COX6B1 (Homo sapiens): relations recorded in Comparative Toxicogenomics Database
Gene-to-gene relations here were derived automatically, often by joining two papers through a shared chemical. They need not mean that one gene acts on the other.

COX6B1 has its state changed by AQP7 [PMID 11972053, 32406909]; AQP9 [PMID 11972053, 19341753, 32406909]; AS3MT [PMID 28537708, 32406909]; CTSL [PMID 23968587, 32406909]; CYP2C19 [PMID 20443640, 24350712, 27464947]; CYP3A4 [PMID 20443640, 27464947]; CYP3A5 [PMID 20443640, 27464947]; CYP3A7 [PMID 20443640, 27464947]; GSTO1 [PMID 16930657, 32406909]; PNP [PMID 12928150, 19248796, 32406909]; SLCO1B1 [PMID 16479312, 32406909].
COX6B1 is affected by 2,4-diaminobutyric acid [PMID 28634653]; 5-Hydroxythalidomide; Arsenic [PMID 25304211]; CGP 52608 [PMID 28238834]; L-BMAA [PMID 28634653]; arsenite(3-) [PMID 32406909]; azoxystrobin [PMID 33512557]; benzo[a]pyrene [PMID 33278487]; bisphenol A [PMID 30903817, 37567409]; chloropicrin [PMID 26352163]; cisplatin [PMID 24999622]; cyclosporin A [PMID 19770486, 20106945]; doxorubicin [PMID 26873546, 29803840]; hydralazine [PMID 17183730]; ivermectin [PMID 32959892]; methotrexate [PMID 17400583]; paracetamol [PMID 25704631, 29067470]; perfluorooctanoic acid [PMID 26879310]; picoxystrobin [PMID 33512557]; pyrimidifen [PMID 33512557]; quercetin [PMID 24999622]; rotenone [PMID 33512557]; sodium arsenite [PMID 29361514, 34032870]; thapsigargin [PMID 22378314]; tunicamycin [PMID 22378314].
COX6B1 is affected by valproic acid [PMID 17183730, 25979313].
COX6B1 is in a complex with G3BP1; RORA.